TEX28P1 (Homo sapiens): relations recorded in Comparative Toxicogenomics Database

TEX28P1 is affected by FR900359 [PMID 37730182].